CDK18 (cyclin-dependent kinase 18)
Signalling relations curated in SPIKE. Organism: Homo sapiens.

Member of: CDKs (family)
Interacts with: CCNK (IP) [PMID 16189514, 16713569]; CCDC85B (Y2H) [PMID 16189514]; SEC24D (Y2H) [PMID 16091426]